MNXR146075: Phospholipase A1 (phosphatidate, n-C16:0) (periplasm)

Reaction: hexadecanoate (MNXM108) + 2-hexadecanoyl-sn-glycerol 3-phosphate (MNXM1370218) = 1,2-dihexadecanoyl-sn-glycerol 3-phosphate (MNXM731669) + H2O (WATER)
Not balanced or not checked.
Compounds:
- hexadecanoate (MNXM108; chebi:7896), C16H31O2, charge -1, SMILES CCCCCCCCCCCCCCCC(=O)[O-]
- 2-hexadecanoyl-sn-glycerol 3-phosphate (MNXM1370218; seedM:cpd15355)
- 1,2-dihexadecanoyl-sn-glycerol 3-phosphate (MNXM731669; seedM:cpd15524)
- H2O (WATER; mnx:WATER), H2O, charge 0, SMILES [H]O[H]
EC numbers: 3.1.1.32 (phospholipase A1)

The same reaction in each source database:
- ModelSEED rxn09126 (Phospholipase A1 (phosphatidate, n-C16:0) (periplasm); PLIPA1A160pp; Phospholipase A1 (phosphatidate, n-C16:0)): H2O + 1,2-dihexadecanoyl-sn-glycerol 3-phosphate = H+ + Palmitate + 2-hexadecanoyl-sn-glycerol 3-phosphate
